Peroxisomal hydratase-dehydrogenase-epimerase (FOX2, YKR009C, UniProt Q02207); also called HDE, Multifunctional beta-oxidation protein, MFP, 2-enoyl-CoA hydratase, (3R)-3-hydroxyacyl-CoA dehydrogenase

Organism: Saccharomyces cerevisiae S288C
EC: 4.2.1.119, 1.1.1.n12
Location: Peroxisome
General function: Involved in oxidoreductase activity
Specific function: Second trifunctional enzyme acting on the beta-oxidation pathway for fatty acids, possessing hydratase-dehydrogenase- epimerase activities. Converts trans-2-enoyl-CoA via D-3- hydroxyacyl-CoA to 3-ketoacyl-CoA

Reactions:
water + trans-hexacos-2-enoyl-CoA <=> (S)-3-hydroxyhexacosanoyl-CoA [peroxisome]
(3R)-3-hydroxy-stearoyl-CoA => trans-octadec-2-enoyl-CoA + water
(3R)-3-hydroxy-arachidoyl-CoA => water + (2E)-eicosenoyl-CoA
(3R)-3-hydroxy-docosanoyl-CoA => water + trans-docos-2-enoyl-CoA
(3R)-hydroxytetracosanoyl-CoA => water + (2E)-lignocerenoyl-CoA
(3R)-hydroxyhexacosanoyl-CoA => water + (2E)-cerotenoyl-CoA
(S)-3-hydroxydecanoyl-CoA <=> water + trans-dec-2-enoyl-CoA
(S)-3-hydroxylauroyl-CoA <=> (2E)-Dodecenoyl-CoA + water
(S)-3-hydroxypalmitoyl-CoA <=> water + hexadec-2-enoyl-CoA
3-hydroxyoctadecanoyl-CoA <=> trans-octadec-2-enoyl-CoA + water

Pathways:
Biosynthesis of unsaturated fatty acids (PW002403); Biosynthesis of unsaturated fatty acids (ec01040)

Metabolites:
NAD; NADH; NAD(+); trans-dec-2-enoyl-CoA; (S)-3-hydroxydecanoyl-CoA; (S)-3-hydroxylauroyl-CoA; trans-dodec-2-enoyl-CoA; trans-hexacos-2-enoyl-CoA; (S)-3-hydroxypalmitoyl-CoA; hexadec-2-enoyl-CoA; trans-octadec-2-enoyl-CoA; 3-hydroxyoctadecanoyl-CoA; trans-tetradec-2-enoyl-CoA; (S)-3-hydroxytetradecanoyl-CoA; 3-oxodecanoyl-CoA; 3-oxolauroyl-CoA; 3-oxopalmitoyl-CoA; 3-oxooctadecanoyl-CoA; 3-oxotetradecanoyl-CoA; hydron; water; (S)-3-hydroxyhexacosanoyl-CoA; 3-oxohexacosanoyl-CoA; (S)-Hydroxyoctanoyl-CoA; 3-Oxooctanoyl-CoA; (S)-Hydroxyhexanoyl-CoA; 3-Oxohexanoyl-CoA; (3R)-3-hydroxy-stearoyl-CoA; (3R)-3-hydroxy-arachidoyl-CoA; (2E)-eicosenoyl-CoA; (3R)-3-hydroxy-docosanoyl-CoA; trans-docos-2-enoyl-CoA; (3R)-hydroxytetracosanoyl-CoA; (2E)-lignocerenoyl-CoA; (3R)-hydroxyhexacosanoyl-CoA; (2E)-cerotenoyl-CoA

Gene Ontology:
Function: binding; oxidoreductase activity; catalytic activity
Process: oxidation reduction; metabolic process

References:
PMID 8196765, PMID 1441752, PMID 1551874